MNXR202107: reaction in the MetaNetX namespace

Reaction: yaequinolone D + H(+) + NADPH = penigequinolone A + NADP(+) + H2O
Mass and charge balanced.
Compounds:
- yaequinolone D (MNXM1378308; chebi:193558), C27H33NO7, charge 0, SMILES COC1=CC=C([C@@]2(O)C3=C(C=CC(/C=C/C4(C)CCC(C)(C)C(O)O4)=C3O)NC(=O)[C@@H]2OC)C=C1
- H(+) (MNXM1; mnx:PROTON), H, charge 1, SMILES [H+]
- NADPH (MNXM738702; chebi:57783), C21H26N7O17P3, charge -4, SMILES NC(=O)C1=CN([C@@H]2O[C@H](COP(=O)([O-])OP(=O)([O-])OC[C@H]3O[C@@H](N4C=NC5=C4N=CN=C5N)[C@H](OP(=O)([O-])[O-])[C@@H]3O)[C@@H](O)[C@H]2O)C=CC1
- penigequinolone A (MNXM1378309; chebi:193559), C27H33NO6, charge 0, SMILES COC1=CC=C([C@@]2(O)C3=C(C=CC(/C=C/[C@]4(C)CCC(C)(C)CO4)=C3O)NC(=O)[C@@H]2OC)C=C1
- NADP(+) (MNXM5; chebi:58349), C21H25N7O17P3, charge -3, SMILES NC(=O)C1=CC=C[N+]([C@@H]2O[C@H](COP(=O)([O-])OP(=O)([O-])OC[C@H]3O[C@@H](N4C=NC5=C4N=CN=C5N)[C@H](OP(=O)([O-])[O-])[C@@H]3O)[C@@H](O)[C@H]2O)=C1
- H2O (WATER; mnx:WATER), H2O, charge 0, SMILES [H]O[H]

The same reaction in each source database:
- MetaCyc RXN-23353: yaequinolone D + NADPH + H+ => penigequinolone A + H2O + NADP+
- Rhea 74499: yaequinolone D + NADPH + H(+) = penigequinolone A + NADP(+) + H2O
